MNXR183603: reaction in the MetaNetX namespace

Reaction: H(+) + 3-Prime-Phosphate-Terminated-RNAs + 5Prime-OH-Terminated-RNAs = RNA-Holder + H2O
Mass and charge balanced.
Compounds:
- H(+) (MNXM1; mnx:PROTON), H, charge 1, SMILES [H+]
- 3-Prime-Phosphate-Terminated-RNAs (MNXM728801; seedM:cpd22056), C5H7O10P2*2, charge -3, SMILES [*]OP(=O)([O-])OC[C@H]1O[C@@H]([*])[C@H](O)[C@@H]1OP(=O)([O-])[O-]
- 5Prime-OH-Terminated-RNAs (MNXM729272; seedM:cpd22175), C5H8O7P*2, charge -1, SMILES [*]OP(=O)([O-])O[C@H]1[C@@H](O)[C@H]([*])O[C@@H]1CO
- RNA-Holder (MNXM681160; seedM:cpd28041), C10H14O16P3*4, charge -3, SMILES [*]OP(=O)([O-])OC[C@H]1O[C@@H]([*])[C@H](O)[C@@H]1OP(=O)([O-])OC[C@H]1O[C@@H]([*])[C@H](O)[C@@H]1OP(=O)([O-])O[*]
- H2O (WATER; mnx:WATER), H2O, charge 0, SMILES [H]O[H]
EC numbers: 3.1.27.1 (Transferred entry: 4.6.1.19)

The same reaction in each source database:
- ModelSEED rxn40666: H2O + RNA-Holder = H+ + 3-Prime-Phosphate-Terminated-RNAs + 5Prime-OH-Terminated-RNAs
